# fabF, 3-oxoacyl-[acyl-carrier-protein] synthase II (Escherichia coli K-12)

Lipid-related gene in the LIPID MAPS Proteome Database (LMP007730). Gene ID 946665. UniProt P0AAI5.

Synonyms: ECK1081; JW1081; cvc; fabJ; vtr
Summary: There are three -ketoacyl-ACP synthases (KAS) in Escherichia coli: FRAME: [More information is available at EcoCyc: EG12606].
Catalytic Activity: (Z)-hexadec-11-enoyl-[acyl-carrier-protein] + malonyl-[acyl-carrier-protein] = (Z)-3-oxooctadec-13-enoyl-[acyl- carrier-protein] + CO(2) + [acyl-carrier-protein]. {ECO:0000269 PubMed:9013860}.
Function: Catalyzes the condensation reaction of fatty acid synthesis by the addition to an acyl acceptor of two carbons from malonyl-ACP. Has a preference for short chain acid substrates and may function to supply the octanoic substrates for lipoic acid biosynthesis. {ECO:0000269 PubMed:6988423, ECO:0000269 PubMed:9013860}.
Pathway: Lipid metabolism; fatty acid biosynthesis.
Similarity: Belongs to the beta-ketoacyl-ACP synthases family. {ECO:0000305}.
Subunit: Homodimer.
KEGG pathways: Biotin metabolism; Fatty acid biosynthesis; Fatty acid biosynthesis, elongation; Fatty acid metabolism; Metabolic pathways; Pimeloyl-ACP biosynthesis, BioC-BioH pathway, malonyl-ACP => pimeloyl-ACP
BioCyc pathways: 7-keto-8-aminopelargonate biosynthesis I; biotin biosynthesis I; cis-vaccenate biosynthesis; fatty acid biosynthesis initiation II; fatty acid biosynthesis initiation III; fatty acid elongation -- saturated; superpathway of fatty acid biosynthesis I (E. coli); superpathway of fatty acid biosynthesis initiation (E. coli); superpathway of fatty acids biosynthesis (E. coli); superpathway of unsaturated fatty acids biosynthesis (E. coli)
GO function: 3-oxoacyl-[acyl-carrier-protein] synthase activity (IDA); beta-ketoacyl-acyl-carrier-protein synthase II activity (IDA)
GO process: fatty acid biosynthetic process (IEA)
GO component: cytosol (IDA)
Domains: 3-oxoacyl-[acyl-carrier-protein] synthase 2; Beta-ketoacyl synthase, C-terminal; Beta-ketoacyl synthase, N-terminal; Beta-ketoacyl synthase, active site; Thiolase-like; Thiolase-like, subgroup